Pathway figure: Update on Poly ADP-Ribose Polymerase Inhibitors in Ovarian Cancer With Non-BRCA Mutations
Paper: Update on Poly ADP-Ribose Polymerase Inhibitors in Ovarian Cancer With Non-BRCA Mutations. Qin Xu, et al. Front Pharmacol. 2021;12:743073. PMC8667582, F2

Caption: Mechanism of synthetic lethality between HRD and PARP inhibitors. SSBs of DNA are normally efficiently repaired by BER. PARP inhibitors prevent the separation of PARP from the broken DNA single strand, PARylation is inhibited and the BER pathway is impaired, SSBs will persist. A replication fork may encounter persistent SSBs during DNA replication, which causes the replication fork to collapse or the formation of DSBs. DSBs are usually repaired by HRR, when some key homologous recombination genes are damaged or dysregulated, HRD will occur. And then DNA cannot be required, or is repaired by alternative pathways that are highly error prone, which results in gross genomic instability and cell death. SSB: single-strand breaks; DSB: double-strands breaks: BER: base excision repair; HRR: homologous recombination repair; HRD: homologous recombination deficiency; NHEJ: non-homologous end joining: MMEJ: microhomology-mediated end joining.
